A compound

Properties
  Formula: C30H42N7O19P3S
  Exact mass: 929.1469
  Mol weight: 929.68

Reactions
  p-Coumaroyl-CoA + 2-Oxoglutarate + Oxygen <=> this compound + Succinate + CO2 (R12306, EC 1.14.11.62)
  this compound <=> Umbelliferone + CoA (R12310)

Pathways
  Biosynthesis of various plant secondary metabolites (map00999)
  Biosynthesis of secondary metabolites (map01110)

This compound is 2,4-Dihydroxycinnamoyl-CoA.
KEGG compound C22070
Also called: (2E)-3-(2,4-Dihydroxyphenyl)prop-2-enoyl-CoA

Cross-references
  PubChem: 384585129
